ATP6V0A1: pathway-derived functional interactions
Reactome functional interaction network. Organism: Homo sapiens.

- ATP6V0A1 is functionally linked, without direction, to [same complex, shared input] ATP6AP1.
- ATP6V0A1 is functionally linked, without direction, to [same complex] ATP6V0A2, ATP6V0A4, ATP6V0B, ATP6V0C, ATP6V0D1, ATP6V0D2, ATP6V0E1, ATP6V0E2, ATP6V1A, ATP6V1B1, ATP6V1B2, ATP6V1C1, ATP6V1C2, ATP6V1D, ATP6V1E1, ATP6V1E2, ATP6V1F, ATP6V1G1, ATP6V1G2, ATP6V1G3, ATP6V1H, TCIRG1.